Phosphatidic Acids
Homo sapiens, Comparative Toxicogenomics Database, MeSH D010712

Phosphatidic Acids results in increased activity of protein:
- BGLAP, PLD1 (PMID 16857255)
- FGR (PMID 11078731)
- MMP2 (PMID 21867678)
- RPS6KB2 (PMID 12087098)

Phosphatidic Acids results in increased expression of protein:
- PTGS2 (PMID 15210717)

Interactions in context:
- Quercetin inhibits the reaction [Phosphatidic Acids results in increased activity of MMP2 protein] (PMID 21867678)
- MTOR protein affects the reaction [Phosphatidic Acids results in increased activity of RPS6KB2 protein] (PMID 12087098)
- Phosphatidic Acids results in increased phosphorylation of and results in increased activity of PRKCZ protein (PMID 15255942)
- Phosphatidic Acids results in increased phosphorylation of and results in increased activity of RPS6KB1 protein (PMID 15255942)
- Sirolimus inhibits the reaction [Phosphatidic Acids results in increased activity of RPS6KB2 protein] (PMID 12087098)
- Wortmannin inhibits the reaction [Phosphatidic Acids results in increased activity of RPS6KB2 protein] (PMID 12087098)
- Phosphatidic Acids promotes the reaction [Tretinoin results in increased activity of STS protein] (PMID 16178010)
- TNF protein inhibits the reaction [Carbachol results in increased abundance of Phosphatidic Acids] (PMID 11245595)

Effects on cell and tissue processes:
- [mono-(2-ethylhexyl)phthalate affects glycerophospholipid biosynthetic process] which affects the abundance of Phosphatidic Acids, in Placenta, Trophoblasts, Cells, Cultured (PMID 30810372)
- Ethanol inhibits the reaction [[[Guanosine 5'-O-(3-Thiotriphosphate) co-treated with Tetradecanoylphorbol Acetate] results in increased positive regulation of phospholipase D activity] which results in increased abundance of Phosphatidic Acids], in Blood Platelets (PMID 8928743)
- [[Guanosine 5'-O-(3-Thiotriphosphate) co-treated with Tetradecanoylphorbol Acetate] results in increased positive regulation of phospholipase D activity] which results in increased abundance of Phosphatidic Acids, in Blood Platelets (PMID 8928743)
- Guanosine 5'-O-(3-Thiotriphosphate) promotes the reaction [[Tetradecanoylphorbol Acetate results in increased positive regulation of phospholipase D activity] which results in increased abundance of Phosphatidic Acids], in Blood Platelets (PMID 8928743)
- [Guanosine 5'-O-(3-Thiotriphosphate) results in increased positive regulation of phospholipase D activity] which results in increased abundance of Phosphatidic Acids, in Blood Platelets (PMID 8928743)
- Quercetin inhibits the reaction [[[Guanosine 5'-O-(3-Thiotriphosphate) co-treated with Tetradecanoylphorbol Acetate] results in increased positive regulation of phospholipase D activity] which results in increased abundance of Phosphatidic Acids], in Blood Platelets (PMID 8928743)
- Quercetin inhibits the reaction [[Guanosine 5'-O-(3-Thiotriphosphate) results in increased positive regulation of phospholipase D activity] which results in decreased abundance of Phosphatidic Acids], in Blood Platelets (PMID 8928743)
- Quinacrine inhibits the reaction [[[Guanosine 5'-O-(3-Thiotriphosphate) co-treated with Tetradecanoylphorbol Acetate] results in increased positive regulation of phospholipase D activity] which results in increased abundance of Phosphatidic Acids], in Blood Platelets (PMID 8928743)
- Tetradecanoylphorbol Acetate promotes the reaction [[Guanosine 5'-O-(3-Thiotriphosphate) results in increased positive regulation of phospholipase D activity] which results in increased abundance of Phosphatidic Acids], in Blood Platelets (PMID 8928743)
- [Tetradecanoylphorbol Acetate results in increased positive regulation of phospholipase D activity] which results in increased abundance of Phosphatidic Acids, in Blood Platelets (PMID 8928743)
- Phosphatidic Acids results in increased positive regulation of secretion, in Blood Platelets (PMID 8928743)
